Pathway: L-lysine biosynthesis via DAP pathway
Organism: Clostridium perfringens (strain SM101 / Type A)

Class: Amino-acid biosynthesis

Sub-pathway: (S)-tetrahydrodipicolinate from L-aspartate
Step 3 of 4: 4-hydroxy-tetrahydrodipicolinate synthase, gene dapA (CPR_1872), UniProt Q0SRS5, EC 4.3.3.7
  L-aspartate 4-semialdehyde + pyruvate = (2S,4S)-4-hydroxy-2,3,4,5-tetrahydrodipicolinate + H2O + H(+) [RHEA:34171]
  Location: Cytoplasm
  Evidence for the pathway: by sequence model
Step 4 of 4: 4-hydroxy-tetrahydrodipicolinate reductase, gene dapB (CPR_1873), UniProt Q0SRS4, EC 1.17.1.8
  (S)-2,3,4,5-tetrahydrodipicolinate + NAD(+) + H2O = (2S,4S)-4-hydroxy-2,3,4,5-tetrahydrodipicolinate + NADH + H(+) [RHEA:35323]
  (S)-2,3,4,5-tetrahydrodipicolinate + NADP(+) + H2O = (2S,4S)-4-hydroxy-2,3,4,5-tetrahydrodipicolinate + NADPH + H(+) [RHEA:35331]
  Location: Cytoplasm
  Evidence for the pathway: by sequence model

Sub-pathway: LL-2,6-diaminopimelate from (S)-tetrahydrodipicolinate (acetylase route)
Step 1 of 3: 2,3,4,5-tetrahydropyridine-2,6-dicarboxylate N-acetyltransferase, gene dapH (CPR_1876), UniProt Q0SRS1, EC 2.3.1.89
  (S)-2,3,4,5-tetrahydrodipicolinate + acetyl-CoA + H2O = L-2-acetamido-6-oxoheptanedioate + CoA [RHEA:13085]
  Function: Catalyzes the transfer of an acetyl group from acetyl-CoA to tetrahydrodipicolinate.
  Evidence for the pathway: by sequence model
